MNXR149013: S-adenosyl-L-methionine:cytochrome-c-L-lysine N6-methyltransferase

Reaction: S-adenosyl-L-homocysteine (MNXM1102167) + 2 H(+) (MNXM1) + Protein N6,N6-dimethyl-L-lysine (MNXM4089) = S-adenosyl-L-methionine (MNXM1363767) + Protein N6-methyl-L-lysine (MNXM741640)
Mass and charge balanced.
EC numbers: 2.1.1.43 (Transferred entry: 2.1.1.354); 2.1.1.59 ([cytochrome c]-lysine N-methyltransferase); 2.1.1.60 (calmodulin-lysine N-methyltransferase)

The same reaction in each source database:
- ModelSEED rxn06804 (S-adenosyl-L-methionine:cytochrome-c-L-lysine N6-methyltransferase; R04866): S-Adenosyl-L-methionine + Protein N6-methyl-L-lysine = S-Adenosyl-homocysteine + H+ + Protein N6,N6-dimethyl-L-lysine
